# Totiviridae RNA-directed RNA polymerase
KEGG ortholog K26725
Symbol: RdRp

Functional classification:
* KEGG Orthology (KO) > Not Included in Pathway or Brite > Unclassified: genetic information processing > Viral proteins
